Ligand: Q3UPZ0
Organism: Mus musculus

Receptors in cell-cell communication lists:
D3YVY2: listed by OmniPath ligrecextra; stimulation; PMID 15218527
Plxnb3 (Plexin-B3): listed by OmniPath ligrecextra; stimulation; PMID 15218527, 27533782, 26633812